Organism: Homo sapiens

Regulation collected from pathway and interaction resources:
- RARA (Retinoic acid receptor alpha) acts on [this gene product] [SPIKE; PMID 16081280]
- Signalling regulators without a cited paper, each activates [this gene product]: PHOX2B, SMAD1, SMAD4, SMAD5, SMAD9 [Wang]
- PHOX2B (Paired mesoderm homeobox protein 2B) induces transcription of [this gene product] [ExTRI, GEREDB, PAZAR, TRRUST, DoRothEA confidence D; PMID 16402914, 17505528, 20044949]
- AR (Androgen receptor) regulates transcription of [this gene product] [HTRIdb; PMID 20610535]
- PHOX2A (Paired mesoderm homeobox protein 2A) induces transcription of [this gene product] [GEREDB, TRRUST, DoRothEA confidence D; PMID 20044949]

Intercellular roles and location: intracellular

Target: TLX2
Identifier: O43763
Protein name: T-cell leukemia homeobox protein 2